A biochemical reaction

Equation
4-Trimethylammoniobutanoate + 2-Oxoglutarate + Oxygen <=> Carnitine + Succinate + CO2

Compounds
- Oxygen (C00007, O2)
- CO2 (C00011, CO2)
- 2-Oxoglutarate (C00026, C5H6O5)
- Succinate (C00042, C4H6O4)
- Carnitine (C00487, C7H16NO3)
- 4-Trimethylammoniobutanoate (C01181, C7H16NO2)

Substrate-product pairs
- Carnitine / 4-Trimethylammoniobutanoate (RC00709)

Pathways
- Lysine degradation (map00310)
- Metabolic pathways (map01100)

The reaction described above: 4-trimethylammoniobutanoate,2-oxoglutarate:oxygen oxidoreductase (3-hydroxylating)
KEGG reaction R02397

Enzymes
- gamma-butyrobetaine dioxygenase (EC 1.14.11.1)

Orthologs
- gamma-butyrobetaine dioxygenase (BBOX1, K00471): human BBOX1

Cross-references
- RHEA: 24031
